Pathway figure: Identification of genes involved in the starch biosynthesis pathway
Paper: The draft genomes of five agriculturally important African orphan crops. Yue Chang, et al. Gigascience. 2019 Mar;8(3):giy152. PMC6405277, F4

Caption: Identification of genes involved in the starch biosynthesis pathway. Genes identified as being involved in starch synthesis are shown in red. Numbers of homolog genes are presented in Additional file 1: Table S11. AGP, ADP-glucose pyrophosphorylase; AGPL, AGP large subunit; AGPS, AGP small subunit; PHOH, starch phosphorylase H (cytosolic type); GBSS, granule-bound starch synthase; SS, soluble starch synthase; BE, starch branching enzyme; ISA, isoamylase; DPE, starch debranching enzyme.
